Reaction class: C1b-C8x:*-*:C5a+C5a-C8y+C8y; C1b-C8x:*-*:C5a+C5a-C8y+C8y; C1b-C8x:*-*:C5a+C5a-C8y+C8y; C1b-C8y:*-C8y:C5a+C5a-C5a+C8y; C1b-C8y:*-C8y:C5a+C5a-C8y+C8y; C5a-C8y:*-*:C1b+C1b+O5a-C8x+C8x+O1a; C5a-C8y:*-*:C1b+C1b+O5a-C8x+C8y+O1a; C5a-C8y:*-*:C1b+C1b+O5a-C8y+C8y+O1a; C5a-C8y:O5a+*-*+C8y:C1b+C1b-C1b+C8x; C5a-C8y:O5a+*-*+C8y:C1b+C1b-C8x+C8x
KEGG reaction class RC02496 (atom-type changes at the reaction centre, the different atoms and the matched atoms)

Substrate-product pairs
- 3,5,7,9,11,13,15,17,19-Nonaoxo-eicosanoyl-[acp] / 9,14-Decaketide intermediate 1

Reactions
- 3,5,7,9,11,13,15,17,19-Nonaoxo-eicosanoyl-[acp] <=> 9,14-Decaketide intermediate 1 + 2 H2O (R09269)

Pathways
- Metabolic pathways (rn01100)
- Biosynthesis of secondary metabolites (rn01110)

Orthologs
- multifunctional cyclase / dehydratase / O-methyltransferase [EC:2.3.1.235] (K15886)
